Target: FAM163A
Organism: Homo sapiens
Identifier: Q96GL9
Protein name: Protein FAM163A

Regulation collected from pathway and interaction resources:
1. AR (Androgen receptor) regulates transcription of FAM163A [HTRIdb; PMID 20610535]

Intercellular roles and location: transmembrane, transmembrane predicted